HERC5: pathway-derived functional interactions
Reactome functional interaction network. Organism: Homo sapiens.

HERC5 acts on [catalysis, same complex, same reaction, shared input] RIGI.
HERC5 acts on [catalysis, same complex, shared input] ISG15, UBA7, UBE2A.
HERC5 acts on [catalysis, shared input] BECN1, EIF2AK2, FLNB, IFIT1, IRF3, JAK1, MAPK3, PLCG1, PPM1B, STAT1, UBE2E1, UBE2N.
HERC5 acts on and is acted on by [catalysis, same complex, shared input] RPS27A, UBA52, UBB, UBC.
HERC5 acts on and is acted on by [catalysis, shared input] BTRC, CCNF, CUL1, DTX3L, FBXL12, FBXL13, FBXL14, FBXL15, FBXL16, FBXL18, FBXL19, FBXL20, FBXL21P, FBXL22, FBXL3, FBXL4, FBXL5, FBXL7, FBXL8, FBXO10, FBXO11, FBXO15, FBXO17, FBXO2, FBXO21, FBXO22, FBXO27, FBXO30, FBXO31, FBXO32, FBXO4, FBXO40, FBXO41, FBXO44, FBXO6, FBXO7, FBXO9, FBXW10, FBXW11, FBXW12, FBXW2, FBXW4, FBXW5, FBXW7, FBXW8, FBXW9, HECTD2, HERC6, HUWE1, LMO7, LONRF1, MIB2, MYLIP, NEDD4L, RBBP6, RBCK1, RBX1, RLIM, RNF114, RNF115, RNF144B, RNF19A, RNF19B, RNF213, RNF217, SIAH1, SIAH2, SKP1, SKP2, SMURF2, SPSB1, TRIM21, TRIM36, TRIM69, TRIP12, UBR2, UNKL, WSB1, ZNRF1, ZNRF2.
HERC5 is functionally linked, without direction, to [same complex, shared input] EIF4E2, UBE2L6.
HERC5 is functionally linked, without direction, to [same reaction] DHX58.
HERC5 is functionally linked, without direction, to [shared input] EIF4A1, EIF4A2, EIF4A3, EIF4E, EIF4E3, EIF4G1, EIF4G2, EIF4G3.